One subsystem of iYL1228, a genome-scale metabolic model of Klebsiella pneumoniae subsp. pneumoniae MGH 78578: 240 reactions and 6 genes (part 2 of 2).

120. Guanosine transport via diffusion (extracellular to periplasm)
   Guanosine [extracellular space] <-> Guanosine [periplasm]
   Genes: phoE or ompC or KPN_02430 or ompF or ompN
   MetaNetX MNXR100433

121. Glutathione (ox) transport via diffusion (extracellular to periplasm)
   Oxidized glutathione [extracellular space] <-> Oxidized glutathione [periplasm]
   Genes: phoE or ompC or KPN_02430 or ompF or ompN
   MetaNetX MNXR100443

122. Glycolate transport via diffusion (extracellular to periplasm)
   Glycolate C2H3O3 [extracellular space] <-> Glycolate C2H3O3 [periplasm]
   Genes: phoE or ompC or KPN_02430 or ompF or ompN
   Rhea 29448, 29450; MetaNetX MNXR100333

123. Glycerol transport via diffusion (extracellular to periplasm)
   Glycerol [extracellular space] <-> Glycerol [periplasm]
   Genes: phoE or ompC or KPN_02430 or ompF or ompN
   Rhea 29676, 29678; MetaNetX MNXR100343

124. Glutathione transport via diffusion (extracellular to periplasm)
   Reduced glutathione [extracellular space] <-> Reduced glutathione [periplasm]
   Genes: phoE or ompC or KPN_02430 or ompF or ompN
   MetaNetX MNXR100449

125. Hydrogen transport via diffusion (extracellular to periplasm)
   Hydrogen [extracellular space] <-> Hydrogen [periplasm]
   Genes: phoE or ompC or KPN_02430 or ompF or ompN
   MetaNetX MNXR100495

126. GTP transport via diffusion (extracellular to periplasm)
   GTP C10H12N5O14P3 [extracellular space] <-> GTP C10H12N5O14P3 [periplasm]
   Genes: phoE or ompC or KPN_02430 or ompF or ompN
   MetaNetX MNXR100462

127. Hydrogen peroxide transport via diffusion (external)
   Hydrogen peroxide [extracellular space] <-> Hydrogen peroxide [periplasm]
   Genes: phoE or ompC or KPN_02430 or ompF or ompN
   MetaNetX MNXR98640

128. H2s transport via diffusion (extracellular to periplasm)
   Hydrogen sulfide [extracellular space] <-> Hydrogen sulfide [periplasm]
   Genes: phoE or ompC or KPN_02430 or ompF or ompN
   MetaNetX MNXR100494

129. 3-hydroxycinnamic acid transport via diffusion (extracellular to periplasm)
   3-hydroxycinnamic acid [extracellular space] <-> 3-hydroxycinnamic acid [periplasm]
   Genes: phoE or ompC or KPN_02430 or ompF or ompN
   MetaNetX MNXR100571

130. Hexanoate transport via diffusion (extracellular to periplasm)
   Hexanoate (n-C6:0) [periplasm] -> Hexanoate (n-C6:0) [extracellular space]
   Genes: phoE or ompC or KPN_02430 or ompF or ompN
   MetaNetX MNXR100750

131. Formate transport via diffusion (extracellular to periplasm)
   Formate [periplasm] -> Formate [extracellular space]
   Genes: phoE or ompC or KPN_02430 or ompF or ompN
   Rhea 29681, 29680; MetaNetX MNXR99620

132. Hypoxanthine transport via diffusion (extracellular to periplasm)
   Hypoxanthine [extracellular space] <-> Hypoxanthine [periplasm]
   Genes: phoE or ompC or KPN_02430 or ompF or ompN
   MetaNetX MNXR100749

133. Proton transport via diffusion (extracellular to periplasm)
   H+ [extracellular space] <-> H+ [periplasm]
   Genes: phoE or ompC or KPN_02430 or ompF or ompN
   Rhea 34980, 34981; MetaNetX MNXR100765

134. L-idonate transport via diffusion (extracellular to periplasm)
   L-Idonate [extracellular space] <-> L-Idonate [periplasm]
   Genes: phoE or ompC or KPN_02430 or ompF or ompN
   MetaNetX MNXR100804

135. L-isoleucine transport via diffusion (extracellular to periplasm)
   L-Isoleucine [extracellular space] <-> L-Isoleucine [periplasm]
   Genes: phoE or ompC or KPN_02430 or ompF or ompN
   MetaNetX MNXR100824

136. Mercury (Hg+2) transport via diffusion (extracellular to periplasm)
   Mercury charged 2 Hg [extracellular space] <-> Mercury charged 2 Hg [periplasm]
   Genes: phoE or ompC or KPN_02430 or ompF or ompN
   Rhea 32815, 32817; MetaNetX MNXR100625

137. IMP transport via diffusion (extracellular to periplasm)
   IMP C10H11N4O8P [extracellular space] <-> IMP C10H11N4O8P [periplasm]
   Genes: phoE or ompC or KPN_02430 or ompF or ompN
   MetaNetX MNXR100831

138. Indole transport via diffusion (extracellular to periplasm)
   Indole [extracellular space] <-> Indole [periplasm]
   Genes: phoE or ompC or KPN_02430 or ompF or ompN
   MetaNetX MNXR100836

139. Fructoselysine transporter via diffusion (extracellular)
   Fructoselysine [extracellular space] <-> Fructoselysine [periplasm]
   Genes: phoE or ompC or KPN_02430 or ompF or ompN
   Rhea 28457, 28455; MetaNetX MNXR99657

140. D-fructuronate transport via diffusion (extracellular)
   D-Fructuronate [extracellular space] <-> D-Fructuronate [periplasm]
   Genes: phoE or ompC or KPN_02430 or ompF or ompN
   MetaNetX MNXR99659

141. L-histidine transport via diffusion (extracellular to periplasm)
   L-Histidine [extracellular space] <-> L-Histidine [periplasm]
   Genes: phoE or ompC or KPN_02430 or ompF or ompN
   MetaNetX MNXR100649

142. Inositol transport via diffusion (extracellular to periplasm)
   Myo-Inositol [extracellular space] <-> Myo-Inositol [periplasm]
   Genes: phoE or ompC or KPN_02430 or ompF or ompN
   Rhea 32867, 32869; MetaNetX MNXR100848

143. Isethionate transport via diffusion (extracellular to periplasm)
   Isethionic acid [extracellular space] <-> Isethionic acid [periplasm]
   Genes: phoE or ompC or KPN_02430 or ompF or ompN
   MetaNetX MNXR100881

144. L-homoserine transport via diffusion (extracellular to periplasm)
   L-Homoserine [extracellular space] <-> L-Homoserine [periplasm]
   Genes: phoE or ompC or KPN_02430 or ompF or ompN
   MetaNetX MNXR100678

145. 3-(3-hydroxyphenyl)propionate transport via diffusion (extracellular to periplasm)
   3-(3-hydroxy-phenyl)propionate [extracellular space] <-> 3-(3-hydroxy-phenyl)propionate [periplasm]
   Genes: phoE or ompC or KPN_02430 or ompF or ompN
   MetaNetX MNXR100697

146. Malate transport via diffusion (extracellular to periplasm)
   L-Malate [extracellular space] <-> L-Malate [periplasm]
   Genes: phoE or ompC or KPN_02430 or ompF or ompN
   MetaNetX MNXR101367

147. Mannose 6-phosphate transport via diffusion (extracellular to periplasm)
   D-Mannose 6-phosphate [extracellular space] <-> D-Mannose 6-phosphate [periplasm]
   Genes: phoE or ompC or KPN_02430 or ompF or ompN
   MetaNetX MNXR101385

148. 2-O-alpha-mannosyl-D-glycerate transport via diffusion (extracellular to periplasm)
   2(alpha-D-Mannosyl)-D-glycerate [extracellular space] <-> 2(alpha-D-Mannosyl)-D-glycerate [periplasm]
   Genes: phoE or ompC or KPN_02430 or ompF or ompN
   MetaNetX MNXR101395

149. D-mannose transport via diffusion (extracellular to periplasm)
   D-Mannose [extracellular space] <-> D-Mannose [periplasm]
   Genes: phoE or ompC or KPN_02430 or ompF or ompN
   MetaNetX MNXR101402

150. Potassium transport via diffusion (extracellular to periplasm)
   Potassium [extracellular space] <-> Potassium [periplasm]
   Genes: phoE or ompC or KPN_02430 or ompF or ompN
   Rhea 29463, 29464; MetaNetX MNXR100950

151. L-lactate transport via diffusion (extracellular to periplasm)
   L-Lactate [extracellular space] <-> L-Lactate [periplasm]
   Genes: phoE or ompC or KPN_02430 or ompF or ompN
   Rhea 34989, 34988; MetaNetX MNXR100999

152. Melibiose transport via diffusion (extracellular to periplasm)
   Melibiose C12H22O11 [extracellular space] <-> Melibiose C12H22O11 [periplasm]
   Genes: phoE or ompC or KPN_02430 or ompF or ompN
   MetaNetX MNXR138589

153. D-methionine transport via diffusion (extracellular to periplasm)
   D-Methionine [extracellular space] <-> D-Methionine [periplasm]
   Genes: phoE or ompC or KPN_02430 or ompF or ompN
   Rhea 34913, 34912; MetaNetX MNXR101473

154. L-methionine S-oxide diffusion (extracellular)
   L-Methionine Sulfoxide [extracellular space] <-> L-Methionine Sulfoxide [periplasm]
   Genes: phoE or ompC or KPN_02430 or ompF or ompN
   MetaNetX MNXR101483

155. L-lysine transport via diffusion (extracellular to periplasm)
   L-Lysine [extracellular space] <-> L-Lysine [periplasm]
   Genes: phoE or ompC or KPN_02430 or ompF or ompN
   MetaNetX MNXR101269

156. L-methionine R-oxide diffusion (extracellular)
   L-methionine-R-sulfoxide [extracellular space] <-> L-methionine-R-sulfoxide [periplasm]
   Genes: phoE or ompC or KPN_02430 or ompF or ompN
   MetaNetX MNXR138593

157. L-Lyxose transport via diffusion (extracellular to periplasm)
   L-Lyxose [extracellular space] <-> L-Lyxose [periplasm]
   Genes: phoE or ompC or KPN_02430 or ompF or ompN
   MetaNetX MNXR101272

158. L-methionine transport via diffusion (extracellular to periplasm)
   L-Methionine [extracellular space] <-> L-Methionine [periplasm]
   Genes: phoE or ompC or KPN_02430 or ompF or ompN
   MetaNetX MNXR101493

159. D-Malate transport via diffusion (extracellular to periplasm)
   D-Malate [periplasm] -> D-Malate [extracellular space]
   Genes: phoE or ompC or KPN_02430 or ompF or ompN
   MetaNetX MNXR101341

160. Magnesium (Mg+2) transport via diffusion (extracellular to periplasm)
   Magnesium [extracellular space] <-> Magnesium [periplasm]
   Genes: phoE or ompC or KPN_02430 or ompF or ompN
   Rhea 29827, 29828; MetaNetX MNXR101507

161. Nitrious oxide transport via diffusion (extracellular to periplasm)
   Nitrous oxide [extracellular space] <-> Nitrous oxide [periplasm]
   Genes: phoE or ompC or KPN_02430 or ompF or ompN
   MetaNetX MNXR101797

162. Lactose transport via diffusion (extracellular to periplasm)
   Lactose C12H22O11 [extracellular space] <-> Lactose C12H22O11 [periplasm]
   Genes: phoE or ompC or KPN_02430 or ompF or ompN
   MetaNetX MNXR101027

163. Nicotinic acid transport via diffusion (extracellular to periplasm)
   Nicotinate [extracellular space] <-> Nicotinate [periplasm]
   Genes: phoE or ompC or KPN_02430 or ompF or ompN
   MetaNetX MNXR101808

164. S-methyl-L-methionine transport via diffusion (extracellular to periplasm)
   S-Methyl-L-methionine [extracellular space] <-> S-Methyl-L-methionine [periplasm]
   Genes: phoE or ompC or KPN_02430 or ompF or ompN
   MetaNetX MNXR101659

165. Mannitol transport via diffusion (extracellular to periplasm)
   D-Mannitol [extracellular space] <-> D-Mannitol [periplasm]
   Genes: phoE or ompC or KPN_02430 or ompF or ompN
   MetaNetX MNXR101678

166. Manganese (Mn+2) transport via diffusion (extracellular to periplasm)
   Manganese [extracellular space] <-> Manganese [periplasm]
   Genes: phoE or ompC or KPN_02430 or ompF or ompN
   Rhea 28702, 28699; MetaNetX MNXR101670

167. Molybdate transport via diffusion (extracellular to periplasm)
   Molybdate [extracellular space] <-> Molybdate [periplasm]
   Genes: phoE or ompC or KPN_02430 or ompF or ompN
   Rhea 34909, 34907; MetaNetX MNXR101690

168. Sodium transport via diffusion (extracellular to periplasm)
   Sodium [extracellular space] <-> Sodium [periplasm]
   Genes: phoE or ompC or KPN_02430 or ompF or ompN
   Rhea 34963, 34966; MetaNetX MNXR101804

169. L-leucine transport via diffusion (extracellular to periplasm)
   L-Leucine [extracellular space] <-> L-Leucine [periplasm]
   Genes: phoE or ompC or KPN_02430 or ompF or ompN
   MetaNetX MNXR101057

170. Methanesulfonate transport via diffusion (extracellular to periplasm)
   Methanesulfonate [extracellular space] <-> Methanesulfonate [periplasm]
   Genes: phoE or ompC or KPN_02430 or ompF or ompN
   MetaNetX MNXR101742

171. Ammonia transport via diffusion (extracellular to periplasm)
   Ammonium [extracellular space] <-> Ammonium [periplasm]
   Genes: phoE or ompC or KPN_02430 or ompF or ompN or KPN_SPONT
   Rhea 28749, 28748; MetaNetX MNXR101950

172. Nickel transport via diffusion (extracellular to periplasm)
   Nickel [extracellular space] <-> Nickel [periplasm]
   Genes: phoE or ompC or KPN_02430 or ompF or ompN
   Rhea 29833, 29831; MetaNetX MNXR101958

173. NMN transport via diffusion (extracellular to periplasm)
   NMN C11H14N2O8P [extracellular space] <-> NMN C11H14N2O8P [periplasm]
   Genes: phoE or ompC or KPN_02430 or ompF or ompN
   Rhea 28485, 28483; MetaNetX MNXR101972

174. Nitrite transport via diffusion (extracellular to periplasm)
   Nitrite [periplasm] -> Nitrite [extracellular space]
   Genes: phoE or ompC or KPN_02430 or ompF or ompN
   Rhea 28983, 28986; MetaNetX MNXR101912

175. Nitrate transport via diffusion (extracellular to periplasm)
   Nitrate [periplasm] -> Nitrate [extracellular space]
   Genes: phoE or ompC or KPN_02430 or ompF or ompN
   Rhea 34924, 34926; MetaNetX MNXR101992

176. Nitric oxide transport via diffusion (extracellular to periplasm)
   Nitric oxide [extracellular space] <-> Nitric oxide [periplasm]
   Genes: phoE or ompC or KPN_02430 or ompF or ompN
   MetaNetX MNXR101998

177. Superoxide anion transport via diffusion (extracellular to periplasm)
   Superoxide anion [extracellular space] <-> Superoxide anion [periplasm]
   Genes: phoE or ompC or KPN_02430 or ompF or ompN
   MetaNetX MNXR102089

178. Oxygen transport via diffusion (extracellular to periplasm)
   O2 [extracellular space] <-> O2 [periplasm]
   Genes: phoE or ompC or KPN_02430 or ompF or ompN
   MetaNetX MNXR102090

179. Octanoate transport via diffusion (extracellular to periplasm)
   Octanoate (n-C8:0) [extracellular space] <-> Octanoate (n-C8:0) [periplasm]
   Genes: phoE or ompC or KPN_02430 or ompF or ompN
   Rhea 29761, 29762; MetaNetX MNXR99126

180. Ornithine transport via diffusion (extracellular to periplasm)
   Ornithine [extracellular space] <-> Ornithine [periplasm]
   Genes: phoE or ompC or KPN_02430 or ompF or ompN
   MetaNetX MNXR102223

181. Orotate transport via diffusion (extracellular to periplasm)
   Orotate C5H3N2O4 [extracellular space] <-> Orotate C5H3N2O4 [periplasm]
   Genes: phoE or ompC or KPN_02430 or ompF or ompN
   MetaNetX MNXR102230

182. Phenethylacetaldehyde transport via diffusion (extracellular to periplasm)
   Phenylacetaldehyde [extracellular space] <-> Phenylacetaldehyde [periplasm]
   Genes: phoE or ompC or KPN_02430 or ompF or ompN
   MetaNetX MNXR102312

183. Phenethylamine transport via diffusion (extracellular to periplasm)
   Phenethylamine [periplasm] -> Phenethylamine [extracellular space]
   Genes: phoE or ompC or KPN_02430 or ompF or ompN
   Rhea 29745, 29744; MetaNetX MNXR102462

184. L-phenylalanine transport via diffusion (extracellular to periplasm)
   L-Phenylalanine [extracellular space] <-> L-Phenylalanine [periplasm]
   Genes: phoE or ompC or KPN_02430 or ompF or ompN
   Rhea 27952, 27951; MetaNetX MNXR102637

185. Phosphate transport via diffusion (extracellular to periplasm)
   Phosphate [extracellular space] <-> Phosphate [periplasm]
   Genes: phoE or ompC or KPN_02430 or ompF or ompN
   Rhea 32824, 32826; MetaNetX MNXR102871

186. Pantothenate transport via diffusion (extracellular to periplasm)
   (R)-Pantothenate [extracellular space] <-> (R)-Pantothenate [periplasm]
   Genes: phoE or ompC or KPN_02430 or ompF or ompN
   Rhea 34978, 34975; MetaNetX MNXR103051

187. Phospho-L-serine transport via diffusion (extracellular to periplasm)
   O-Phospho-L-serine [extracellular space] <-> O-Phospho-L-serine [periplasm]
   Genes: phoE or ompC or KPN_02430 or ompF or ompN
   MetaNetX MNXR103246

188. Propanal transport via diffusion (extracellular to periplasm)
   Propanal [extracellular space] <-> Propanal [periplasm]
   Genes: phoE or ompC or KPN_02430 or ompF or ompN
   MetaNetX MNXR103071

189. Ribose transport via diffusion (extracellular to periplasm)
   D-Ribose [extracellular space] <-> D-Ribose [periplasm]
   Genes: phoE or ompC or KPN_02430 or ompF or ompN
   MetaNetX MNXR104036

190. Propionate transport via diffusion
   Propionate (n-C3:0) [extracellular space] <-> Propionate (n-C3:0) [periplasm]
   Genes: phoE or ompC or KPN_02430 or ompF or ompN
   MetaNetX MNXR103094

191. L-rhamnose transport via diffusion (extracellular to periplasm)
   L-Rhamnose [extracellular space] <-> L-Rhamnose [periplasm]
   Genes: phoE or ompC or KPN_02430 or ompF or ompN
   Rhea 34995, 34998; MetaNetX MNXR104042

192. Putrescine transport via diffusion (extracellular to periplasm)
   Putrescine [extracellular space] <-> Putrescine [periplasm]
   Genes: phoE or ompC or KPN_02430 or ompF or ompN
   MetaNetX MNXR103339

193. Pyruvate transport via diffusion (extracellular to periplasm)
   Pyruvate [extracellular space] <-> Pyruvate [periplasm]
   Genes: phoE or ompC or KPN_02430 or ompF or ompN
   MetaNetX MNXR103384

194. D-sorbitol transport via diffusion (extracellular to periplasm)
   D-Sorbitol [extracellular space] <-> D-Sorbitol [periplasm]
   Genes: phoE or ompC or KPN_02430 or ompF or ompN
   MetaNetX MNXR104288

195. Ribose 5-phosphate transport via diffusion (extracellular to periplasm)
   Alpha-D-Ribose 5-phosphate [extracellular space] <-> Alpha-D-Ribose 5-phosphate [periplasm]
   Genes: phoE or ompC or KPN_02430 or ompF or ompN
   MetaNetX MNXR103411

196. L-serine transport via diffusion (extracellular to periplasm)
   L-Serine [extracellular space] <-> L-Serine [periplasm]
   Genes: phoE or ompC or KPN_02430 or ompF or ompN
   Rhea 35033, 35034; MetaNetX MNXR104354

197. Taurine transport via diffusion (extracellular to periplasm)
   Taurine C2H7NO3S [extracellular space] <-> Taurine C2H7NO3S [periplasm]
   Genes: phoE or ompC or KPN_02430 or ompF or ompN
   MetaNetX MNXR104733

198. Thiocyanate transport via diffusion (extracellular to periplasm)
   Thiocyanate [extracellular space] <-> Thiocyanate [periplasm]
   Genes: phoE or ompC or KPN_02430 or ompF or ompN
   MetaNetX MNXR104749

199. Shikimate transport via diffusion (extracellular to periplasm)
   Shikimate [extracellular space] <-> Shikimate [periplasm]
   Genes: phoE or ompC or KPN_02430 or ompF or ompN
   MetaNetX MNXR104394

200. SO2 transport via diffusion (extracellular to periplasm)
   Sulfur dioxide [extracellular space] <-> Sulfur dioxide [periplasm]
   Genes: phoE or ompC or KPN_02430 or ompF or ompN
   MetaNetX MNXR104456

201. Sulfite transport via diffusion (extracellular to periplasm)
   Sulfite [extracellular space] <-> Sulfite [periplasm]
   Genes: phoE or ompC or KPN_02430 or ompF or ompN
   MetaNetX MNXR104460

202. Sulfate transport via diffusion (extracellular to periplasm)
   Sulfate [extracellular space] <-> Sulfate [periplasm]
   Genes: phoE or ompC or KPN_02430 or ompF or ompN
   Rhea 34983, 34984; MetaNetX MNXR104469

203. Spermidine transport via diffusion (extracellular to periplasm)
   Spermidine [extracellular space] <-> Spermidine [periplasm]
   Genes: phoE or ompC or KPN_02430 or ompF or ompN
   Rhea 35040, 35039; MetaNetX MNXR104495

204. Thymidine transport via diffusion (extracellular to periplasm)
   Thymidine C10H14N2O5 [extracellular space] <-> Thymidine C10H14N2O5 [periplasm]
   Genes: phoE or ompC or KPN_02430 or ompF or ompN
   MetaNetX MNXR104821

205. Thiamine transport via diffusion (extracellular to periplasm)
   Thiamin [extracellular space] <-> Thiamin [periplasm]
   Genes: phoE or ompC or KPN_02430 or ompF or ompN
   MetaNetX MNXR131128

206. 3-phenylpropionate transport via diffusion (extracellular to periplasm)
   Phenylpropanoate [extracellular space] <-> Phenylpropanoate [periplasm]
   Genes: phoE or ompC or KPN_02430 or ompF or ompN
   Rhea 29748, 29750; MetaNetX MNXR103136

207. Succinate transport via diffusion (extracellular to periplasm)
   Succinate [periplasm] -> Succinate [extracellular space]
   Genes: phoE or ompC or KPN_02430 or ompF or ompN
   MetaNetX MNXR104619

208. Phospho-L-threonine transport via diffusion (extracellular to periplasm)
   L-Threonine O-3-phosphate [extracellular space] <-> L-Threonine O-3-phosphate [periplasm]
   Genes: phoE or ompC or KPN_02430 or ompF or ompN
   MetaNetX MNXR104845

209. L-threonine transport via diffusion (extracellular to periplasm)
   L-Threonine [periplasm] -> L-Threonine [extracellular space]
   Genes: phoE or ompC or KPN_02430 or ompF or ompN
   Rhea 35022, 35020; MetaNetX MNXR104852

210. Thymine transport via diffusion (extracellular to periplasm)
   Thymine C5H6N2O2 [extracellular space] <-> Thymine C5H6N2O2 [periplasm]
   Genes: phoE or ompC or KPN_02430 or ompF or ompN
   MetaNetX MNXR104853

211. Sulfoaceate transport via diffusion (extracellular to periplasm)
   Sulfoacetate [extracellular space] <-> Sulfoacetate [periplasm]
   Genes: phoE or ompC or KPN_02430 or ompF or ompN
   MetaNetX MNXR104646

212. Tartrate transport via diffusion (extracellular to periplasm)
   L-tartrate [periplasm] -> L-tartrate [extracellular space]
   Genes: phoE or ompC or KPN_02430 or ompF or ompN
   MetaNetX MNXR104724

213. Trimethylamine N-oxide transport via diffusion (extracellular to periplasm)
   Trimethylamine N-oxide [extracellular space] <-> Trimethylamine N-oxide [periplasm]
   Genes: phoE or ompC or KPN_02430 or ompF or ompN
   MetaNetX MNXR104882

214. Phosphonate transport via diffusion (extracellular to periplasm)
   Phosphonate [extracellular space] <-> Phosphonate [periplasm]
   Genes: phoE or ompC or KPN_02430 or ompF or ompN
   MetaNetX MNXR103151

215. Trimethylamine transport via diffusion (extracellular to periplasm)
   Trimethylamine [extracellular space] <-> Trimethylamine [periplasm]
   Genes: phoE or ompC or KPN_02430 or ompF or ompN
   MetaNetX MNXR104884

216. Trehalose transport via diffusion (extracellular to periplasm)
   Trehalose [extracellular space] <-> Trehalose [periplasm]
   Genes: phoE or ompC or KPN_02430 or ompF or ompN
   Rhea 17631, 17632; MetaNetX MNXR104933

217. L-tryptophan transport via diffusion (extracellular to periplasm)
   L-Tryptophan [extracellular space] <-> L-Tryptophan [periplasm]
   Genes: phoE or ompC or KPN_02430 or ompF or ompN
   MetaNetX MNXR104949

218. UDPgalactose transport via diffusion (extracellular to periplasm)
   UDPgalactose [extracellular space] <-> UDPgalactose [periplasm]
   Genes: phoE or ompC or KPN_02430 or ompF or ompN
   MetaNetX MNXR105061

219. UDP-D-glucuronate transport via diffusion (extracellular to periplasm)
   UDP-D-glucuronate [extracellular space] <-> UDP-D-glucuronate [periplasm]
   Genes: phoE or ompC or KPN_02430 or ompF or ompN
   MetaNetX MNXR105066

220. Thiosulfate transport via diffusion (extracellular to periplasm)
   Thiosulfate [extracellular space] <-> Thiosulfate [periplasm]
   Genes: phoE or ompC or KPN_02430 or ompF or ompN
   Rhea 32808, 32810; MetaNetX MNXR104966

221. UDPglucose transport via diffusion (extracellular to periplasm)
   UDPglucose [extracellular space] <-> UDPglucose [periplasm]
   Genes: phoE or ompC or KPN_02430 or ompF or ompN
   MetaNetX MNXR143086

222. Tungstate transport via diffusion (extracellular to periplasm)
   Tungstate [extracellular space] <-> Tungstate [periplasm]
   Genes: phoE or ompC or KPN_02430 or ompF or ompN
   Rhea 32842, 32841; MetaNetX MNXR104979

223. Tyramine transport via diffusion (extracellular to periplasm)
   Tyramine [extracellular space] <-> Tyramine [periplasm]
   Genes: phoE or ompC or KPN_02430 or ompF or ompN
   MetaNetX MNXR104985

224. Phopho-L-tyrosine transport via diffusion (extracellular to periplasm)
   Phosphotyrosine [extracellular space] <-> Phosphotyrosine [periplasm]
   Genes: phoE or ompC or KPN_02430 or ompF or ompN
   MetaNetX MNXR104999

225. UMP transport via diffusion (extracellular to periplasm)
   UMP C9H11N2O9P [extracellular space] <-> UMP C9H11N2O9P [periplasm]
   Genes: phoE or ompC or KPN_02430 or ompF or ompN
   Rhea 27927, 27929; MetaNetX MNXR105127

226. L-tyrosine transport via diffusion (extracellular to periplasm)
   L-Tyrosine [extracellular space] <-> L-Tyrosine [periplasm]
   Genes: phoE or ompC or KPN_02430 or ompF or ompN
   MetaNetX MNXR105002

227. UDP-N-acetyl-D-glucosamine transport via diffusion (extracellular to periplasm)
   UDP-N-acetyl-D-glucosamine [extracellular space] <-> UDP-N-acetyl-D-glucosamine [periplasm]
   Genes: phoE or ompC or KPN_02430 or ompF or ompN
   MetaNetX MNXR105021

228. Uracil transport via diffusion (extracellular to periplasm)
   Uracil [extracellular space] <-> Uracil [periplasm]
   Genes: phoE or ompC or KPN_02430 or ompF or ompN
   Rhea 27320, 28622; MetaNetX MNXR105147

229. L-Prolinylglycine transport via diffusion (extracellular to periplasm)
   L-Prolinylglycine [extracellular space] <-> L-Prolinylglycine [periplasm]
   Genes: phoE or ompC or KPN_02430 or ompF or ompN
   MetaNetX MNXR103191

230. Urea transport via diffusion (extracellular to periplasm)
   Urea CH4N2O [extracellular space] <-> Urea CH4N2O [periplasm]
   Genes: phoE or ompC or KPN_02430 or ompF or ompN
   Rhea 32802, 32799; MetaNetX MNXR105156

231. UDP-N-acetyl-D-galactosamine transport via diffusion (extracellular to periplasm)
   UDP-N-acetyl-D-galactosamine [extracellular space] <-> UDP-N-acetyl-D-galactosamine [periplasm]
   Genes: phoE or ompC or KPN_02430 or ompF or ompN
   MetaNetX MNXR105046

232. L-xylulose transport via diffusion (extracellular to periplasm)
   L-Xylulose [extracellular space] <-> L-Xylulose [periplasm]
   Genes: phoE or ompC or KPN_02430 or ompF or ompN
   MetaNetX MNXR138931

233. D-xylose transport via diffusion (extracellular to periplasm)
   D-Xylose [extracellular space] <-> D-Xylose [periplasm]
   Genes: phoE or ompC or KPN_02430 or ompF or ompN
   MetaNetX MNXR105270

234. Zinc (Zn+2) transport via diffusion (extracellular to periplasm)
   Zinc [extracellular space] <-> Zinc [periplasm]
   Genes: phoE or ompC or KPN_02430 or ompF or ompN
   Rhea 29353, 29351; MetaNetX MNXR105280

235. L-valine transport via diffusion (extracellular to periplasm)
   L-Valine [extracellular space] <-> L-Valine [periplasm]
   Genes: phoE or ompC or KPN_02430 or ompF or ompN
   Rhea 29706, 29703; MetaNetX MNXR105190

236. L-proline transport via diffusion (extracellular to periplasm)
   L-Proline [extracellular space] <-> L-Proline [periplasm]
   Genes: phoE or ompC or KPN_02430 or ompF or ompN
   MetaNetX MNXR103213

237. Xanthine transport via diffusion (extracellular to periplasm)
   Xanthine [extracellular space] <-> Xanthine [periplasm]
   Genes: phoE or ompC or KPN_02430 or ompF or ompN
   MetaNetX MNXR105226

238. XMP transport via diffusion (extracellular to periplasm)
   Xanthosine 5'-phosphate [extracellular space] <-> Xanthosine 5'-phosphate [periplasm]
   Genes: phoE or ompC or KPN_02430 or ompF or ompN
   MetaNetX MNXR105231

239. Psicoselysine transporter via diffusion (extracellular)
   Psicoselysine [extracellular space] <-> Psicoselysine [periplasm]
   Genes: phoE or ompC or KPN_02430 or ompF or ompN
   Rhea 28450, 28453; MetaNetX MNXR103228

240. Xanthosine transport via diffusion (extracellular to periplasm)
   Xanthosine [extracellular space] <-> Xanthosine [periplasm]
   Genes: phoE or ompC or KPN_02430 or ompF or ompN
   MetaNetX MNXR105247

Subsystem: Transport, Outer Membrane Porin